Pentose phosphate pathway in Thermotoga maritima (strain ATCC 43589 / DSM 3109 / JCM 10099 / NBRC 100826 / MSB8)

Class: Carbohydrate degradation

Sub-pathway: D-glyceraldehyde 3-phosphate and beta-D-fructose 6-phosphate from D-ribose 5-phosphate and D-xylulose 5-phosphate (non-oxidative stage)
Step 2 of 3: Transaldolase, gene tal (TM_0295), UniProt Q9WYD1, EC 2.2.1.2
  D-sedoheptulose 7-phosphate + D-glyceraldehyde 3-phosphate = D-erythrose 4-phosphate + beta-D-fructose 6-phosphate [RHEA:17053] PMID:11120740
  Location: Cytoplasm
  Function: Transaldolase involved in the non-oxidative phase in the pentose phosphate pathway (PubMed:11120740). Catalyzes the reversible conversion of sedoheptulose-7-phosphate and D-glyceraldehyde 3-phosphate into erythrose-4-phosphate and beta-D-fructose 6-phosphate (PubMed:11120740). Transaldolase is important for the balance of metabolites in the pentose-phosphate pathway. Does not show fructose-6-P aldolase activity (PubMed:11120740).
  Evidence for the pathway: by sequence model

Sub-pathway: D-ribulose 5-phosphate from D-glucose 6-phosphate (oxidative stage)
Step 1 of 3: Glucose-6-phosphate 1-dehydrogenase, gene zwf (TM_1155), UniProt Q9X0N9, EC 1.1.1.49
  D-glucose 6-phosphate + NADP(+) = 6-phospho-D-glucono-1,5-lactone + NADPH + H(+) [RHEA:15841]
  Evidence for the pathway: by sequence model
Step 2 of 3: 6-phosphogluconolactonase, gene pgl (TM_1154), UniProt Q9X0N8, EC 3.1.1.31
  6-phospho-D-glucono-1,5-lactone + H2O = 6-phospho-D-gluconate + H(+) [RHEA:12556]
